Mercuric Chloride
Coturnix coturnix, Comparative Toxicogenomics Database, MeSH D008627

Mercuric Chloride results in decreased activity of protein:
- AQP2 (PMID 15205186)
